MNXR178325: RXN-9263.c

Reaction: scopoletin (MNXM3357) + a demethylated methyl acceptor (MNXM96057) = esculetin (MNXM8593)
Not balanced or not checked.

The same reaction in each source database:
- ModelSEED rxn28464 (RXN-9263.c): Esculetin = Scopoletin + Demethylated-methyl-acceptors
